Nitroreductases in Resistance to Nitroimidazoles
The Role of Nitroreductases in Resistance to Nitroimidazoles. Carol Thomas, et al. Biology (Basel). 2021 May;10(5):388. PMC8147198, F4

Summarised mode of action and main mechanisms involved in resistance. (1) Shows nitroimidazole reductase activity encoded by the nim genes, (2) metabolic shift away to the pathway related to conversion of pyruvate to lactate via lactate dehydrogenase (3) increased efflux of the antibiotic (4) increased DNA repair capacity (5) activation of antioxidant defense systems (6) deficiency of the ferrous iron transporter FeoAB, (7) overexpression of the rhamnose catabolism regulatory protein RhaR [].
